DAPK2 (death-associated protein kinase 2)
Signalling relations curated in SPIKE. Organism: Homo sapiens.

- Member of: Dapk (family)
- Upstream: DAPK2 inhibits (-) DAPK2 by phosphorylation [Shani 2001, PMID 11230133]
- Upstream: Ca/CaM activates (+) DAPK2 by physical interaction [Inbal 2000, PMID 10629061]
- Upstream: CTNNB1 inhibits (-) DAPK2 by transcription regulation [Li 2009, PMID 18957423]
- Upstream: E2F1 activates (+) DAPK2 by transcription regulation [Britschgi 2008, PMID 18521079]
- Upstream: EPO activates (+) DAPK2 by indirect [Fang 2008, PMID 18535204]
- Upstream: KLF6 activates (+) DAPK2 by transcription regulation [Britschgi 2008, PMID 18521079]
- Upstream: MYC inhibits (-) DAPK2 by transcription regulation. MYC putative target genes [Zeller 2006, PMID 17093053]
- Upstream: PPP3 (Calcineurin) activates (+) DAPK2 by dephosphorylation [Wang 2011, PMID 21186368]
- Downstream: DAPK2 inhibits (-) DAPK2 by phosphorylation [Shani 2001, PMID 11230133]
- Downstream: DAPK2 activates (+) Autophagy by indirect [Inbal 2002, PMID 11980920]
- Downstream: DAPK2 activates (+) membrane blebbing by indirect [Inbal 2002, PMID 11980920] [Inbal 2000, PMID 10629061]
- Downstream: DAPK2 activates (+) MYL1 by phosphorylation [Cohen 2001, PMID 11313698]
- Interacts with: MCTS1 (Y2H) [PMID 16169070]